benzoate biosynthesis II (CoA-independent, non-β-oxidative)

Organisms with evidence: Antirrhinum majus, Arabidopsis thaliana col, Petunia x hybrida
Source: MetaCyc

Reaction steps:
1. L-phenylalanine => cinnamate + ammonium (EC 4.3.1.25, 4.3.1.24; PHENYLALANINE-AMMONIA-LYASE-RXN)
   enzyme: phenylalanine ammonia lyase [Ustilago maydis], encoded by PAL1 (UMAG_00078); cofactors: 3,5-dihydro-5-methylidene-4H-imidazol-4-one
   enzyme: phenylalanine ammonia lyase [Streptomyces maritimus], encoded by encP (Q9KHJ9); cofactors: 3,5-dihydro-5-methylidene-4H-imidazol-4-one
   enzyme: phenylalanine ammonia lyase, gene not recorded; cofactors: 3,5-dihydro-5-methylidene-4H-imidazol-4-one
   enzyme: phenylalanine ammonia-lyase [Rhodotorula glutinis], encoded by PAL (Q2VMT1); cofactors: 3,5-dihydro-5-methylidene-4H-imidazol-4-one
   enzyme: phenylalanine ammonia lyase [Arabidopsis thaliana], encoded by PAL1
2. cinnamate + H2O => 3-hydroxy-3-phenylpropanoate (RXN-11269)
   no enzyme is linked to this step in the database
3. 3-hydroxy-3-phenylpropanoate => benzaldehyde + acetate (RXN-11270)
   no enzyme is linked to this step in the database
4. benzaldehyde + H2O + NAD+ <=> benzoate + NADH + 2 H+ (EC 1.2.1.28; BENZALDEHYDE-DEHYDROGENASE-NAD+-RXN)
   enzyme: benzaldehyde dehydrogenase, gene not recorded; inhibited by Cu2+
   enzyme: benzaldehyde dehydrogenase [Pseudomonas putida], encoded by ntnC (O52642), xylC (P43503)
   enzyme: benzaldehyde dehydrogenase, gene not recorded; inhibited by benzaldehyde
   enzyme: 4-hydroxybenzaldehyde dehydrogenase [Antirrhinum majus], encoded by BALDH
   enzyme: 4-hydroxybenzaldehyde dehydrogenase [Arabidopsis thaliana], encoded by AAO4

Genes (7): PAL1, encP, PAL, ntnC, xylC, BALDH, AAO4

Identifier: PWY-6444
Synonyms: benzoate biosynthesis II (CoA-independent, non-β-oxidative); benzoate biosynthesis (non-oxidative); benzoic acid biosynthesis
Pathway class: Benzoate Biosynthesis
Linked pathways: L-phenylalanine -> L-phenylalanine biosynthesis II
Expected taxonomic range: Embryophyta
References: PMID 11882941, 12884048, 15286288, 12226525, 19297586, 11219576, 19292760, 19820324, 12502351, 12361714, 17234289, 19400653, 11095755, 16600669, 17511599

Summary:
General Background

Benzoic acid, derived from phenylalanine, is a precuror to several important benzenoid compounds, including floral scent constituents, such as phenylethylbenzoate, benzylbenzoate methyl benzoate [PMID 15286288, 12884048, 12226525, 12361714]; the defense signaling compounds salicylic acid (SA) and its derivatives [PMID 19400653, 19820324], and a number of pharmacologically active compounds, such as taxol [PMID 11095755] (rev in [PMID 16600669]). An important step in the creation of benzoic acid is the cleavage of two carbon atoms from the 3-carbon side-chain present on trans-cinnamic acid. At least three different chain-shortening routes have been proposed in plants [PMID 15286288] and there is evidence that a subset of the different pathways may operate in individual species, and may differentially contribute to benzoic acid biosynthesis within each species. For example, Petunia x hybrida has at least two pathways present (this pathway and benzoate biosynthesis I (CoA-dependent, β-oxidative)), whereas cucumber (Cucumis sativus) and Nicotiana attenuata seem to lack this variant [PMID 11219576] and Hypericum androsaemum relies on a third pathway (benzoate biosynthesis III (CoA-dependent, non-β-oxidative)) that incorporates elements of the other two variants.

A greater understanding of the metabolic pathways involved in benzoic acid biosynthesis may contribute to genetic engineering efforts aimed at altering floral scents, modifying SA-based defense responses, and increasing the production of pharmaceutically important compounds [PMID 17234289, 17511599].

Although benzoate biosynthesis has been primarily studied in plants, there is evidence that Streptomyces maritimus bacteria make benzoyl-CoA using the early steps in the benzoate biosynthesis I (CoA-dependent, β-oxidative) pathway [PMID 12502351].

About This Pathway

In this pathway, the chain shortening is accomplished through the removal of an acetate in the third reaction giving rise to benzaldehyde. Although this compound does not function as an intermediate in the benzoate biosynthesis I (CoA-dependent, β-oxidative) pathway, the characterization of benzaldehyde dehydrogenases in snapdragon and Arabidopsis indicate that benzoic acid can be generated from this precursor in a subset of plant species [PMID 19292760, 19297586].

PAL, the enzyme catalyzing the first step in this reaction is subject to regulation in many plant species and thus controls the flux through many secondary metabolic biosynthetic pathways. More specific regulation may be achieved in this pathway through fine-tuned expression of downstream enzymes. For example, transcript levels of the snapdragon benzaldehyde dehydrogenase are highest in the parts of the flower that produce scent (the upper and lower petal lobes) and they also show developmental and diurnal changes that are correlated with the production of methylbenzoate and benzoic acid respectively [PMID 19292760]. On the other hand benzaldehyde dehydrogenase / benzaldehyde oxidase transcripts seem to be expressed predominantly in developing seeds in Arabdopsis [PMID 19297586].

Despite years of study, little is known about the subcellular localization of various components of the benzoic acid biosynthesis pathways. The finding that the snapdragon benzaldehyde dehydrogenase localizes to the mitochondria [PMID 19292760] while the Arabidopsis benzaldehyde dehydrogenase / benzaldehyde oxidase lacks any discernable targeting signal and thus likely resides in the cytosol [PMID 19297586] may further complicate efforts to study the compartmentalization of this pathway.
